A compound

## Properties
  Formula: KI
  Exact mass: 165.8682
  Mol weight: 166.0028

## Classification
  Animal drugs in Japan > 95  Agents for external use > 951  Antimicrobials for dermatologic use > 9511  Iodine compounds and preparations
  Animal drugs in Japan > 96  Agents affecting metabolism > 963  Mineral and preparations > 9632  Halogen compounds and preparations

This compound is Potassium iodide.
KEGG compound C08219

## Comment
  Same as: D01016

## Cross-references
  CAS: 7681-11-0
  PubChem: 10418
  ChEBI: 8346
  NIKKAJI: J43.931B
